Organism: Clostridium tetani E88
Source: RegPrecise 3
Regulator type: RNA regulatory element
Size: 3 genes in 2 operons
Method: comparative genomics reconstruction; positions are relative to the first gene's start codon

Regulated operons:
Operon serS
  Element: ATTGAAACCTATGAA... at -255 (score 116.3)
  serS (CTC00081): Seryl-tRNA synthetase (EC 6.1.1.11)
Operon yurG-serA
  Element: TTAAAAAGCACTGAA... at -275 (score 118.5)
  yurG (CTC00695): Serine--pyruvate aminotransferase (EC 2.6.1.51)
  serA (CTC00694): D-3-phosphoglycerate dehydrogenase (EC 1.1.1.95)

Regulon: T-box(Ser) regulon
Biological process: Amino acid metabolism
Effector: Ser-tRNA
Regulator family: RF00230
Regulog: T-box(Ser) - Clostridiaceae
